Ortholog: fructose PTS system EIIBC or EIIC component
KEGG ortholog K02770
Symbol: fruA
EC: 2.7.1.202

## Reactions catalysed
* Protein N(pi)-phospho-L-histidine + D-Fructose <=> Protein histidine + D-Fructose 1-phosphate (R03232)

## Pathways
* Fructose and mannose metabolism (map00051)
* Metabolic pathways (map01100)
* Microbial metabolism in diverse environments (map01120)
* Phosphotransferase system (PTS) (map02060)

## Functional classification
* KEGG Orthology (KO) > Brite Hierarchies > Protein families: signaling and cellular processes > Transporters
* Enzymes > 2. Transferases > 2.7  Transferring phosphorus-containing groups > 2.7.1  Phosphotransferases with an alcohol group as acceptor > 2.7.1.202  protein-Npi-phosphohistidine---D-fructose phosphotransferase
* Transporters > Phosphotransferase system (PTS) > Enzyme II > Fructose-specific II component

## Genes in model organisms
* Escherichia coli K-12 MG1655: fruA
* Bacillus subtilis subsp. subtilis 168: fruA
* Pseudomonas aeruginosa PAO1: fruA

## Cross-references
* COG: COG1445 COG1299
* GO: 0022877 0090582
* TC: 4.A.2.1

## References
* Charbit A et al. Function of the duplicated IIB domain and oligomeric structure of the fructose permease of Escherichia coli. J Biol Chem 271:9997-10003 (1996) PMID:8626640
